MNXR117136: RXN-11752.c

Reaction: acetyl-CoA + streptothricin F = H(+) + N(beta)-acetylstreptothricin F + CoA
Mass and charge balanced.
Compounds:
- acetyl-CoA (MNXM1104266; chebi:57288), C23H34N7O17P3S, charge -4, SMILES CC(=O)SCCNC(=O)CCNC(=O)[C@H](O)C(C)(C)COP(=O)([O-])OP(=O)([O-])OC[C@H]1O[C@@H](N2C=NC3=C2N=CN=C3N)[C@H](O)[C@@H]1OP(=O)([O-])[O-]
- streptothricin F (MNXM4832; chebi:60822), C19H37N8O8, charge 3, SMILES NC(=O)O[C@@H]1[C@@H](O)[C@@H](NC(=O)C[C@@H]([NH3+])CCC[NH3+])[C@H](/[NH+]=C2\N[C@@H]3[C@H](O)CNC(=O)[C@H]3N2)O[C@@H]1CO
- H(+) (MNXM1; mnx:PROTON), H, charge 1, SMILES [H+]
- N(beta)-acetylstreptothricin F (MNXM20001; chebi:141394), C21H38N8O9, charge 2, SMILES CC(=O)N[C@@H](CCC[NH3+])CC(=O)N[C@@H]1[C@H](O)[C@@H](OC(N)=O)[C@@H](CO)O[C@H]1/[NH+]=C1/N[C@@H]2[C@H](O)CNC(=O)[C@H]2N1
- CoA (MNXM727276; chebi:57287), C21H32N7O16P3S, charge -4, SMILES CC(C)(COP(=O)([O-])OP(=O)([O-])OC[C@H]1O[C@@H](N2C=NC3=C2N=CN=C3N)[C@H](O)[C@@H]1OP(=O)([O-])[O-])[C@@H](O)C(=O)NCCC(=O)NCCS

The same reaction in each source database:
- MetaCyc RXN-11752: streptothricin F + acetyl-CoA = H+ + Nbeta-acetylstreptothricin F + coenzyme A
- Rhea 57000: streptothricin F + acetyl-CoA = N(beta)-acetylstreptothricin F + CoA + H(+)
- ModelSEED rxn22105 (RXN-11752.c): Acetyl-CoA + Streptothricin F = CoA + H+ + Nbeta-acetylstreptothricin F
